Regulation of sensorimotor activity enabled by nrxn1a Drer
Organism: Danio rerio
Type: Gene Ontology causal activity model
Gene products: nrxn1a

Activities:
1. activity of nrxn1a [mutant phenotype: PMID 42298972]
   is causally upstream of or within detection of stimulus involved in sensory perception [mutant phenotype: PMID 42298972]